Curated chemical-gene interactions, Comparative Toxicogenomics Database
Organism: Squalius cephalus

Interactions in context:
- [the compound co-treated with Hexachlorocyclohexane] results in increased activity of CYP1A1 protein (PMID 16740295)

Compound: Atrazine (MeSH D001280)
